Regulon: Glycine regulon
Species: Haemophilus ducreyi 35000HP
Database: RegPrecise 3
Biological process: Glycine metabolism
Effector: Glycine
Regulator family: RF00504
Regulog: Glycine - Pasteurellales
Regulator type: RNA regulatory element
Size: 2 genes in 1 operons
Method: comparative genomics reconstruction; positions are relative to the first gene's start codon

Regulated operons:
- HD0460-glyP. Element: TGAAGGTGGCTGGAG... at -130 (score 29.5); CCTTGGAGAGATCCA... at -36 (score 53.2). Genes: HD0460: hypothetical protein; glyP (HD0461): Sodium/glycine symporter GlyP.
